# NAD(P)H-quinone oxidoreductase subunit 6
KEGG ortholog K05578
Symbol: ndhG
EC: 7.1.1.2

## Reactions catalysed
Ubiquinone + NADH + H+ + 4 H+ <=> Ubiquinol + NAD+ + 4 H+ (R11945)

## Pathways
Oxidative phosphorylation (map00190)
Metabolic pathways (map01100)

## Modules
NAD(P)H:quinone oxidoreductase, chloroplasts and cyanobacteria (M00145)

## Functional classification
Enzymes > 7. Translocases > 7.1  Catalysing the translocation of protons > 7.1.1  Linked to oxidoreductase reactions > 7.1.1.2  NADH:ubiquinone reductase (H+-translocating)

## Genes in model organisms
Arabidopsis thaliana (thale cress): ndhG
Oryza sativa japonica (Japanese rice): ndhG
Synechocystis sp. PCC 6803: ndhG

## Cross-references
COG: COG0839
GO: 0008137
